Curated chemical-gene interactions, Comparative Toxicogenomics Database (part 2 of 4)
Organism: Mus musculus

- KCNIP3 affects the susceptibility to the compound (PMID 15182311)
- OPRK1 affects the reaction [KCNIP3 affects the susceptibility to the compound] (PMID 15182311)
- anacardic acid inhibits the reaction [the compound results in increased expression of KL mRNA] (PMID 28481360)
- the compound inhibits the reaction [lipopolysaccharide, Escherichia coli O111 B4 results in increased expression of LCN2 mRNA] (PMID 32385136)
- [lipopolysaccharide, E coli O55-B5 co-treated with the compound] results in increased expression of LPIN1 mRNA (PMID 30742662)
- [the compound co-treated with enterotoxin B, staphylococcal] affects the expression of LYZ1 mRNA (PMID 32754917)
- [the compound co-treated with enterotoxin B, staphylococcal] affects the expression of LYZ2 mRNA (PMID 32754917)
- [lipopolysaccharide, E coli O55-B5 co-treated with the compound] results in decreased expression of MAFB mRNA (PMID 30742662)
- Rimonabant inhibits the reaction [the compound results in increased expression of MAG protein] (PMID 32956517)
- SR 144528 inhibits the reaction [the compound results in increased expression of MAG protein] (PMID 32956517)
- temsirolimus inhibits the reaction [the compound results in increased expression of MAG protein] (PMID 32956517)
- [aloxistatin co-treated with pepstatin] inhibits the reaction [the compound results in increased degradation of MAP1LC3B protein modified form] (PMID 27635674)
- [aloxistatin co-treated with pepstatin] inhibits the reaction [the compound results in increased lipidation of MAP1LC3B protein] (PMID 27635674)
- the compound results in increased expression of and affects the localization of and results in increased lipidation of MAP1LC3B protein (PMID 27635674)
- Dizocilpine Maleate inhibits the reaction [the compound results in increased activity of MAPK1 protein] (PMID 11553284)
- Dizocilpine Maleate inhibits the reaction [the compound results in increased phosphorylation of and results in increased activity of MAPK1 protein] (PMID 12657697)
- the compound results in increased phosphorylation of and results in increased activity of MAPK1 protein (PMID 12657697)
- iodopravadoline inhibits the reaction [the compound results in increased expression of MAPK1 protein modified form] (PMID 26824325)
- Raclopride inhibits the reaction [the compound results in increased activity of MAPK1 protein] (PMID 11553284)
- Rimonabant inhibits the reaction [the compound results in increased activity of MAPK1 protein] (PMID 11553284)
- Rimonabant inhibits the reaction [the compound results in increased phosphorylation of and results in increased activity of MAPK1 protein] (PMID 12657697)
- SCH 23390 inhibits the reaction [the compound results in increased activity of MAPK1 protein] (PMID 11553284)
- SL 327 inhibits the reaction [the compound results in increased phosphorylation of and results in increased activity of MAPK1 protein] (PMID 12657697)
- Dizocilpine Maleate inhibits the reaction [the compound results in increased activity of MAPK3 protein] (PMID 11553284)
- Dizocilpine Maleate inhibits the reaction [the compound results in increased phosphorylation of and results in increased activity of MAPK3 protein] (PMID 12657697)
- the compound results in increased phosphorylation of and results in increased activity of MAPK3 protein (PMID 12657697)
- [the compound results in increased susceptibility to the compound] which results in increased phosphorylation of MAPK3 protein (PMID 29082320)
- iodopravadoline inhibits the reaction [the compound results in increased expression of MAPK3 protein modified form] (PMID 26824325)
- Raclopride inhibits the reaction [the compound results in increased activity of MAPK3 protein] (PMID 11553284)
- Rimonabant inhibits the reaction [the compound results in increased activity of MAPK3 protein] (PMID 11553284)
- Rimonabant inhibits the reaction [the compound results in increased phosphorylation of and results in increased activity of MAPK3 protein] (PMID 12657697)
- SCH 23390 inhibits the reaction [the compound results in increased activity of MAPK3 protein] (PMID 11553284)
- SL 327 inhibits the reaction [the compound results in increased phosphorylation of and results in increased activity of MAPK3 protein] (PMID 12657697)
- SR 144528 inhibits the reaction [the compound results in increased phosphorylation of MAPK8 protein] (PMID 24184660)
- SR 144528 inhibits the reaction [the compound results in increased phosphorylation of MAPK9 protein] (PMID 24184660)
- Rimonabant inhibits the reaction [the compound results in increased expression of MEF2C mRNA] (PMID 36529297)
- [lipopolysaccharide, E coli O55-B5 co-treated with the compound] results in increased expression of MIR10B mRNA (PMID 30742662)
- the compound inhibits the reaction [Antigens results in decreased expression of MIR142 mRNA] (PMID 27038180)
- [lipopolysaccharide, E coli O55-B5 co-treated with the compound] results in increased expression of MIR145A mRNA (PMID 30742662)
- the compound inhibits the reaction [lipopolysaccharide, E coli O55-B5 results in increased expression of MIR146 mRNA] (PMID 30742662)
- [lipopolysaccharide, E coli O55-B5 co-treated with the compound] results in increased expression of MIR146 mRNA (PMID 30742662)
- [lipopolysaccharide, E coli O55-B5 co-treated with the compound] results in increased expression of MIR155 mRNA (PMID 30742662)
- [the compound co-treated with enterotoxin B, staphylococcal] affects the expression of MIR185 mRNA (PMID 32872332)
- [lipopolysaccharide, E coli O55-B5 co-treated with the compound] results in increased expression of MIR20A mRNA (PMID 30742662)
- the compound inhibits the reaction [Antigens results in increased expression of MIR21A mRNA] (PMID 27038180)
- [lipopolysaccharide, E coli O55-B5 co-treated with the compound] results in increased expression of MIR21A mRNA (PMID 30742662)
- [lipopolysaccharide, E coli O55-B5 co-treated with the compound] results in increased expression of MIR221 mRNA (PMID 30742662)
- [lipopolysaccharide, E coli O55-B5 co-treated with the compound] results in increased expression of MIR222 mRNA (PMID 30742662)
- the compound inhibits the reaction [Antigens results in increased expression of MIR223 mRNA] (PMID 27038180)
- [lipopolysaccharide, E coli O55-B5 co-treated with the compound] results in increased expression of MIR25 mRNA (PMID 30742662)
- the compound inhibits the reaction [Antigens results in decreased expression of MIR29B-1 mRNA] (PMID 27038180)
- [the compound inhibits the reaction [Antigens results in decreased expression of MIR29B-1 mRNA]] which results in increased expression of SMAD7 mRNA (PMID 27038180)
- [lipopolysaccharide, E coli O55-B5 co-treated with the compound] results in increased expression of MIR29C mRNA (PMID 30742662)
- the compound affects the reaction [enterotoxin B, staphylococcal affects the expression of MIR34A mRNA] (PMID 32612530)
- [lipopolysaccharide, E coli O55-B5 co-treated with the compound] results in increased expression of MIR449A mRNA (PMID 30742662)
- [lipopolysaccharide, E coli O55-B5 co-treated with the compound] results in increased expression of MIR451B mRNA (PMID 30742662)
- [lipopolysaccharide, E coli O55-B5 co-treated with the compound] results in increased expression of MIR5123 mRNA (PMID 30742662)
- Rimonabant inhibits the reaction [the compound results in increased expression of MOG protein] (PMID 32956517)
- SR 144528 inhibits the reaction [the compound results in increased expression of MOG protein] (PMID 32956517)
- temsirolimus inhibits the reaction [the compound results in increased expression of MOG protein] (PMID 32956517)
- SB 258585 inhibits the reaction [the compound results in increased phosphorylation of MTOR protein] (PMID 32329240)
- Sirolimus inhibits the reaction [the compound results in increased phosphorylation of MTOR protein] (PMID 32329240)
- [the compound co-treated with enterotoxin B, staphylococcal] affects the expression of MUC2 mRNA (PMID 32754917)
- [the compound co-treated with enterotoxin B, staphylococcal] affects the expression of MUC5AC protein (PMID 32754917)
- [the compound co-treated with enterotoxin B, staphylococcal] affects the expression of MUC5B mRNA (PMID 32754917)
- [the compound co-treated with enterotoxin B, staphylococcal] affects the expression of MUC5B protein (PMID 32754917)
- the compound inhibits the reaction [Estradiol results in increased expression of MYC mRNA] (PMID 8390853)
- the compound results in decreased phosphorylation of and results in decreased activity of MYL9 protein (PMID 29307655)
- [lipopolysaccharide, E coli O55-B5 co-treated with the compound] results in increased expression of NDRG1 mRNA (PMID 30742662)
- [Rimonabant co-treated with the compound] results in increased expression of NES mRNA (PMID 36529297)
- [the compound co-treated with enterotoxin B, staphylococcal] affects the expression of NKIRAS2 mRNA (PMID 32872332)
- the compound affects the reaction [enterotoxin B, staphylococcal affects the expression of NOS1 mRNA] (PMID 32612530)
- NOS1 affects the susceptibility to the compound (PMID 11168564)
- the compound inhibits the reaction [lipopolysaccharide, Escherichia coli O111 B4 results in increased expression of NOS2 mRNA] (PMID 32385136)
- the compound inhibits the reaction [Lipopolysaccharides results in increased expression of NOS2 mRNA] (PMID 8700141)
- the compound inhibits the reaction [[Lipopolysaccharides results in increased expression of NOS2 mRNA] which results in increased abundance of Nitrites] (PMID 8700141)
- [lipopolysaccharide, E coli O55-B5 co-treated with the compound] results in decreased expression of NOS2 mRNA (PMID 30742662)
- NRG1 affects the susceptibility to the compound (PMID 17333138, 17905522, 22226049)
- NUPR1 affects the reaction [the compound results in increased expression of TRIB3 mRNA] (PMID 16616335)
- NUPR1 results in increased susceptibility to the compound (PMID 16616335)
- [the compound co-treated with enterotoxin B, staphylococcal] affects the expression of OCLN mRNA (PMID 32754917)
- OPRK1 affects the susceptibility to the compound (PMID 11826143)
- OPRM1 affects the susceptibility to the compound (PMID 11826143)
- PDYN affects the susceptibility to the compound (PMID 11717384)
- PRKN results in increased susceptibility to the compound (PMID 15882845)
- the compound results in decreased expression of and results in decreased localization of RASGRF1 protein (PMID 18584336)
- RELN affects the susceptibility to the compound (PMID 33582152)
- the compound inhibits the reaction [Guanosine Triphosphate binds to and results in increased activity of RHOA protein] (PMID 29307655)
- [lipopolysaccharide, E coli O55-B5 co-treated with the compound] results in increased expression of RORA mRNA (PMID 30742662)
- Sirolimus inhibits the reaction [the compound results in increased phosphorylation of RPS6 protein] (PMID 29748632)
- SB 258585 inhibits the reaction [the compound results in increased phosphorylation of RPS6KB1 protein] (PMID 32329240)
- Sirolimus inhibits the reaction [the compound results in increased phosphorylation of RPS6KB1 protein] (PMID 32329240)
- temsirolimus inhibits the reaction [the compound results in increased phosphorylation of RPS6KB1 protein] (PMID 32773031)
- Trehalose inhibits the reaction [the compound results in increased phosphorylation of RPS6KB1 protein] (PMID 32773031)
- [lipopolysaccharide, E coli O55-B5 co-treated with the compound] results in decreased expression of RSAD2 mRNA (PMID 30742662)
- [the compound co-treated with enterotoxin B, staphylococcal] affects the expression of RUNX3 mRNA (PMID 32872332)
- [the compound co-treated with enterotoxin B, staphylococcal] affects the expression of SLC25A3 mRNA (PMID 32872332)
- [the compound co-treated with enterotoxin B, staphylococcal] affects the expression of SLC25A39 mRNA (PMID 32872332)
- [lipopolysaccharide, E coli O55-B5 co-treated with the compound] results in increased expression of SLC30A1 mRNA (PMID 30742662)
- the compound affects the reaction [enterotoxin B, staphylococcal affects the expression of SOCS1 mRNA] (PMID 32612530)
- [the compound co-treated with aloxistatin co-treated with pepstatin] results in increased expression of SQSTM1 protein (PMID 32773031)
- [the compound co-treated with Hydroxychloroquine] results in increased expression of SQSTM1 protein (PMID 32773031)
- temsirolimus inhibits the reaction [the compound results in increased expression of SQSTM1 protein] (PMID 32773031)
- Trehalose inhibits the reaction [the compound results in increased expression of SQSTM1 protein] (PMID 32773031)
- the compound inhibits the reaction [lipopolysaccharide, E coli O55-B5 results in increased phosphorylation of and results in increased activity of STAT1 protein] (PMID 19910459)
- anacardic acid affects the reaction [the compound affects the expression of SYN1 protein] (PMID 28481360)
- [the compound co-treated with enterotoxin B, staphylococcal] results in increased expression of TGFB1 protein (PMID 32754917)
- the compound inhibits the reaction [enterotoxin B, staphylococcal results in decreased expression of TGFB1 protein] (PMID 32612530)
- the compound promotes the reaction [Estradiol results in increased expression of TGFB2 mRNA] (PMID 8390853)
- the compound affects the reaction [Estradiol results in increased expression of TGFB3 mRNA] (PMID 8390853)
- [the compound co-treated with enterotoxin B, staphylococcal] affects the expression of TJP1 mRNA (PMID 32754917)
- the compound inhibits the reaction [enterotoxin B, staphylococcal results in increased expression of TNF protein] (PMID 32612530, 32754917, 32872332)
- the compound inhibits the reaction [Lipopolysaccharides results in increased expression of and results in increased secretion of TNF protein] (PMID 26824325)
- the compound inhibits the reaction [Streptozocin results in increased expression of TNF mRNA] (PMID 11357882)
- [lipopolysaccharide, E coli O55-B5 co-treated with the compound] results in decreased expression of TNF mRNA (PMID 30742662)
- temsirolimus inhibits the reaction [the compound results in increased phosphorylation of ULK1 protein] (PMID 32773031)
- Trehalose inhibits the reaction [the compound results in increased phosphorylation of ULK1 protein] (PMID 32773031)
- [lipopolysaccharide, E coli O55-B5 co-treated with the compound] results in decreased expression of WNT1 mRNA (PMID 30742662)

Effects on cell and tissue processes:
- [the compound results in increased positive regulation of gene expression] which results in increased ABC-type xenobiotic transporter activity, in Brain (PMID 28272498)
- [[the compound results in increased positive regulation of gene expression] which results in increased ABC-type xenobiotic transporter activity] which results in increased xenobiotic transport across blood-brain barrier, in Brain (PMID 28272498)
- [the compound binds to and results in increased activity of CNR2 protein] inhibits the reaction [Colforsin results in increased activation of adenylate cyclase activity], in HEK293 Cells (PMID 27194477)
- [the compound binds to and results in increased activity of CNR2 protein] inhibits the reaction [[Colforsin results in increased activation of adenylate cyclase activity] which results in increased abundance of Cyclic AMP], in HEK293 Cells (PMID 27194477)
- [the compound inhibits the reaction [Antigens results in increased positive regulation of lymphocyte proliferation]] which results in decreased activation of protein kinase B activity, in Knee, Lymph Nodes, Lymphocytes (PMID 27038180)
- the compound results in increased activation of protein kinase B activity, in Cerebral Cortex, Subcellular Fractions (PMID 29748632)
- the compound results in increased activation of protein kinase B activity, in Bone Marrow, Mesenchymal Stem Cells (PMID 26824325)
- Sirolimus inhibits the reaction [the compound results in increased activation of protein kinase B activity], in Cerebral Cortex, Subcellular Fractions (PMID 29748632)
- [the compound binds to and results in increased activity of CNR2 protein] which results in increased adenylate cyclase-inhibiting G protein-coupled acetylcholine receptor signaling pathway, in HEK293 Cells (PMID 27194477)
- the compound results in decreased adult locomotory behavior (PMID 30439379)
- [the compound co-treated with enterotoxin B, staphylococcal] affects apoptotic process, in Lung, Leukocytes, Mononuclear (PMID 32872332)
- [the compound co-treated with enterotoxin B, staphylococcal] affects apoptotic process, in T-Lymphocytes, Cells, Cultured (PMID 32872332)
- the compound results in increased apoptotic process, in Retina (PMID 31680560)
- the compound results in increased associative learning (PMID 27149200)
- [the compound results in increased associative learning] which results in increased susceptibility to CP 47497 (PMID 27149200)
- [the compound co-treated with enterotoxin B, staphylococcal] affects ATP metabolic process, in Spleen, Cells, Cultured (PMID 32872332)
- the compound inhibits the reaction [[Iodoacetic Acid affects ATP metabolic process] which results in decreased abundance of Adenosine Triphosphate], in Hippocampus, Neurons, Cell Line (PMID 31104297)
- the compound results in decreased auditory behavior (PMID 28597570)
- [the compound co-treated with the compound deficiency] affects behavior (PMID 30071445)
- [the compound co-treated with Rimonabant] affects behavior (PMID 30071445)
- the compound inhibits the reaction [[the compound co-treated with the compound deficiency] affects behavior] (PMID 30071445)
- the compound inhibits the reaction [[the compound co-treated with Rimonabant] affects behavior] (PMID 30071445)
- JZL 184 inhibits the reaction [[the compound co-treated with the compound deficiency] affects behavior] (PMID 30071445)
- JZL 184 inhibits the reaction [[the compound co-treated with Rimonabant] affects behavior] (PMID 30071445)
- the compound inhibits the reaction [Acetic Acid results in increased behavioral response to acetic acid induced pain], in Peritoneal Cavity (PMID 19679411)
- Rimonabant inhibits the reaction [the compound inhibits the reaction [Acetic Acid results in increased behavioral response to acetic acid induced pain]], in Peritoneal Cavity (PMID 19679411)
- AM 251 inhibits the reaction [the compound analog results in decreased behavioral response to formalin induced pain], in Foot (PMID 31891265)
- CNR1 protein affects the reaction [the compound results in decreased behavioral response to formalin induced pain] (PMID 29461336)
- [CNR1 protein alternative form affects tolerance induction] affects the reaction [the compound results in decreased behavioral response to formalin induced pain] (PMID 29461336)
- the compound analog results in decreased behavioral response to formalin induced pain, in Foot (PMID 31891265)
- the compound results in decreased behavioral response to formalin induced pain (PMID 29461336)
- iodopravadoline inhibits the reaction [the compound analog results in decreased behavioral response to formalin induced pain], in Foot (PMID 31891265)
- 1-(3,4-dihydro-6,7-dimethoxy-2(1H)-isoquinolinyl)-3,3-dimethyl-2-((4-pyridinylmethyl)amino)-1-butanone inhibits the reaction [the compound results in decreased behavioral response to pain] (PMID 26799708)
- 4-(4-(3-hydroxyphenyl)-3-(4-methylphenyl)-6-oxo-1H,4H,5H,6H-pyrrolo(3,4-c)pyrazol-5-yl)benzoic acid promotes the reaction [the compound results in decreased behavioral response to pain], in Body Regions (PMID 31877572)
- AM 251 inhibits the reaction [the compound results in decreased behavioral response to pain], in Body Regions (PMID 31877572)
- CNR1 gene mutant form inhibits the reaction [the compound results in decreased behavioral response to pain], in Tail (PMID 27535976)
- CNR1 protein affects the reaction [the compound results in decreased behavioral response to pain], in Body Regions (PMID 31877572)
- CNR1 protein affects the reaction [the compound results in increased behavioral response to pain], in Body Regions (PMID 32860777)
- CNR2 protein affects the reaction [the compound results in decreased behavioral response to pain], in Body Regions (PMID 31877572)
- [CP 47497 results in increased response to organic substance] inhibits the reaction [the compound results in decreased behavioral response to pain], in Tail (PMID 27149200)
- the compound results in decreased behavioral response to pain (PMID 26799708)
- the compound results in decreased behavioral response to pain, in Tail (PMID 27149200, 27231154, 27535976)
- the compound results in decreased behavioral response to pain, in Body Regions (PMID 31877572)
- [the compound results in decreased behavioral response to pain] which results in decreased response to heat, in Tail (PMID 32688070, 32923660)
- the compound results in increased behavioral response to pain, in Body Regions (PMID 32860777)
- [the compound results in increased negative regulation of response to drug] inhibits the reaction [9-(hydroxymethyl)-3-(1-adamantyl)hexahydrocannabinol results in decreased behavioral response to pain], in Tail (PMID 27231154)
- [the compound results in increased negative regulation of response to drug] inhibits the reaction [the compound results in decreased behavioral response to pain], in Tail (PMID 27231154)
- HCRT gene mutant form inhibits the reaction [the compound results in decreased behavioral response to pain] (PMID 26799708)
- iodopravadoline inhibits the reaction [the compound results in decreased behavioral response to pain], in Body Regions (PMID 31877572)
- Rimonabant inhibits the reaction [the compound results in decreased behavioral response to pain], in Tail (PMID 27149200, 28442584)
- CNR1 protein affects the reaction [the compound results in increased blastocyst formation], in Cumulus Cells (PMID 31436397)
- CNR2 protein affects the reaction [the compound results in increased blastocyst formation], in Cumulus Cells (PMID 31436397)
- the compound results in increased blastocyst formation, in Cumulus Cells (PMID 31436397)
- [the compound co-treated with enterotoxin B, staphylococcal] affects carnitine metabolic process, in Serum (PMID 32872332)
- [[the compound co-treated with enterotoxin B, staphylococcal] affects carnitine metabolic process] which affects the abundance of Carnitine, in Serum (PMID 32872332)
- [[the compound co-treated with enterotoxin B, staphylococcal] affects carnitine metabolic process] which affects the abundance of Lysine, in Serum (PMID 32872332)
- [[the compound co-treated with enterotoxin B, staphylococcal] affects carnitine metabolic process] which affects the abundance of N-acetylmethionine, in Serum (PMID 32872332)
- [[the compound co-treated with enterotoxin B, staphylococcal] affects carnitine metabolic process] which affects the abundance of propionylcarnitine, in Serum (PMID 32872332)
- alpha-Tocopherol inhibits the reaction [the compound results in increased cell death], in Macrophages, Cell Line (PMID 24184660)
- the compound results in increased cell death, in Macrophages, Cell Line (PMID 24184660)
- Pertussis Toxin inhibits the reaction [the compound results in increased cell death], in Macrophages, Cell Line (PMID 24184660)
- pyrazolanthrone promotes the reaction [the compound results in increased cell death], in Macrophages, Cell Line (PMID 24184660)
- SB 203580 inhibits the reaction [the compound results in increased cell death], in Macrophages, Cell Line (PMID 24184660)
- SR 144528 inhibits the reaction [the compound results in increased cell death], in Macrophages, Cell Line (PMID 24184660)
- the compound inhibits the reaction [enterotoxin B, staphylococcal results in increased cell population proliferation], in T-Lymphocytes, Cells, Cultured (PMID 32872332)
- the compound inhibits the reaction [Glutamic Acid results in decreased cellular metabolic process], in Fetus, Mesencephalon, Cells, Cultured (PMID 27654887)
- the compound inhibits the reaction [Glutamic Acid results in decreased cellular metabolic process], in Neurons, Cell Line, Tumor (PMID 27654887)
- the compound results in decreased cellular metabolic process, in Neural Stem Cells, Cells, Cultured (PMID 36529297)
- [Rotenone co-treated with the compound] results in decreased cellular metabolic process, in Neurons, Cell Line, Tumor (PMID 32033040)
- [the compound co-treated with enterotoxin B, staphylococcal] affects cellular respiration, in Spleen, Cells, Cultured (PMID 32872332)
- the compound results in decreased cerebral cortex neuron differentiation, in Cerebral Cortex, Neurons, Efferent (PMID 26460022)
- the compound results in decreased cerebral cortex neuron differentiation, in Telencephalon, Pyramidal Cells (PMID 26460022)
- the compound results in decreased cerebral cortex neuron differentiation, in Hippocampus, GABAergic Neurons (PMID 26460022)
- Dideoxyadenosine affects the reaction [the compound affects chemical synaptic transmission], in Prefrontal Cortex, Pyramidal Cells, Neurons (PMID 32329240)
- the compound affects chemical synaptic transmission, in Prefrontal Cortex, Pyramidal Cells, Neurons (PMID 32329240)
- ICI D2788 inhibits the reaction [the compound affects chemical synaptic transmission], in Prefrontal Cortex, Pyramidal Cells, Neurons (PMID 32329240)
- anacardic acid inhibits the reaction [the compound results in increased cognition] (PMID 28481360)
- BDNF protein affects the reaction [[DISC1 protein affects the susceptibility to the compound] which results in decreased cognition] (PMID 28402427)
- [DISC1 protein affects the susceptibility to the compound] which results in decreased cognition (PMID 28402427)
- the compound affects cognition (PMID 32329240)
- the compound results in increased cognition (PMID 28481360)
- HTR6 protein affects the reaction [the compound affects cognition] (PMID 32329240)
- SB 258585 inhibits the reaction [the compound affects cognition] (PMID 32329240)
- Sirolimus inhibits the reaction [the compound affects cognition] (PMID 32329240)
- CNR1 protein affects the reaction [the compound results in decreased conditioned place preference], in Ventral Tegmental Area (PMID 28951549)
- the compound affects conditioned place preference (PMID 30115766)
- the compound results in decreased conditioned place preference (PMID 32095523)
- the compound results in decreased conditioned place preference, in Ventral Tegmental Area (PMID 28951549)
- FAAH protein polymorphism inhibits the reaction [the compound results in decreased conditioned place preference] (PMID 32095523)
- the compound results in increased conditioned taste aversion, in Body Regions (PMID 27385208)
- [the compound results in increased conditioned taste aversion] which results in increased susceptibility to anandamide, in Body Regions (PMID 27385208)
- [the compound results in increased conditioned taste aversion] which results in increased susceptibility to JZL 184, in Body Regions (PMID 27385208)
- FAAH gene mutant form promotes the reaction [the compound results in increased conditioned taste aversion], in Body Regions (PMID 27385208)
- FAAH gene mutant form promotes the reaction [[the compound results in increased conditioned taste aversion] which results in increased susceptibility to anandamide], in Body Regions (PMID 27385208)
- [[FAAH gene mutant form results in increased susceptibility to anandamide] which results in increased conditioned taste aversion] which results in increased susceptibility to the compound, in Body Regions (PMID 27385208)
- Rimonabant inhibits the reaction [the compound results in increased conditioned taste aversion], in Body Regions (PMID 27385208)
- Rimonabant inhibits the reaction [[the compound results in increased conditioned taste aversion] which results in increased susceptibility to anandamide], in Body Regions (PMID 27385208)
- Rimonabant inhibits the reaction [FAAH gene mutant form promotes the reaction [the compound results in increased conditioned taste aversion]], in Body Regions (PMID 27385208)
- Rimonabant inhibits the reaction [FAAH gene mutant form promotes the reaction [[the compound results in increased conditioned taste aversion] which results in increased susceptibility to anandamide]], in Body Regions (PMID 27385208)
- Rimonabant inhibits the reaction [[[FAAH gene mutant form results in increased susceptibility to anandamide] which results in increased conditioned taste aversion] which results in increased susceptibility to the compound], in Body Regions (PMID 27385208)
- the compound results in increased dendritic spine, in Hippocampus (PMID 28481360)
- the compound results in increased endocannabinoid signaling pathway, in Ovarian Follicle (PMID 36912754)
- the compound results in decreased evoked excitatory postsynaptic potential, in CA1 Region, Hippocampal (PMID 26732435)
- [Cannabidiol co-treated with the compound] results in decreased exploration behavior (PMID 30610611)
- Cannabidiol inhibits the reaction [the compound results in decreased exploration behavior] (PMID 30610611)
- [DISC1 protein affects the susceptibility to the compound] which results in decreased exploration behavior (PMID 28402427)

Compound: Dronabinol (MeSH D013759)
